D(-)-tartrate dehydratase
EC 4.2.1.81
Class: Lyases > Carbon-oxygen lyases > Hydro-lyases
Systematic name: (S,S)-tartrate hydro-lyase (oxaloacetate-forming)
Also called: D-tartrate dehydratase; (S,S)-tartrate hydro-lyase

## Reaction
  (S,S)-tartrate = oxaloacetate + H2O

## Reactions in KEGG
  (S,S)-Tartaric acid <=> Oxaloacetate + H2O (R00340)

## Substrates
  (S,S)-tartrate

## Products
  oxaloacetate; H2O

## Comment
  Requires Fe2+ or Mn2+. cf. EC 4.2.1.32 L(+)-tartrate dehydratase.

## Orthologs
  D(-)-tartrate dehydratase (tarD, K22209)

## History
  EC 4.2.1.81 created 1986

## References
  Rode H and Giffhorn F. D-(--)-tartrate dehydratase of Rhodopseudomonas sphaeroides: purification, characterization, and application to enzymatic determination of D-(--)-tartrate. J Bacteriol 150:1061-8 (1982) PMID:6978882
  Rode H and Giffhorn F. Ferrous- or cobalt ion-dependent D-(-)-tartrate dehydratase of pseudomonads: purification and properties. J Bacteriol 151:1602-4 (1982) PMID:7107563
